Glucose metabolic crosstalk and regulation in brain function and diseases
Glucose metabolic crosstalk and regulation in brain function and diseases. Shuai Zhang, et al. Prog Neurobiol. ;204:102089-102089. PMC8380002, F7

Glucose metabolism-mediated signal regulation in neurological disease. Disease-related gene mutation, aging, or environmental toxins can cause dysfunction of glucose metabolism in the brain, which leads to neuronal injury by activating inflammation or promoting oxidative stress and the accumulation of glycated toxic proteins (such as α-synuclein, Aβ), impairing neuronal function. Aβ, amyloid beta; GLUT, glucose transporter; PPP, pentose phosphate pathway; DHAP, dihydroxyacetone phosphate; GA3P, glyceraldehyde-3-phosphate; GSH, glutathione.

Possible Homo sapiens genes, matched automatically to the figure's text: ASS1, WARS1, DECR1, APP, SUCLA2
